Organisms with evidence: Ricinus communis
Source: PlantCyc 17.0

Reactions in order:
1. geranylgeranyl pyrophosphate => pyrophosphate + casbene (EC 4.2.3.8)
   enzyme: casbene synthase [Ricinus communis], encoded by cs; evidence: PMID 8078910. Note: A cDNA clone was isolated from young castor bean seedlings. The cDNA was recombinantly expressed in E.coli and the expressed protein was functionally characterized. The translation of sequence showed that it shared identity with 5-epi-aristolochene synthase from tobacco and limonene synthase from spearmint. This enzyme catalyzes the conevrsion of GPP to casbene
   enzyme: casbene synthetase [Ricinus communis], gene not recorded; evidence: PMID 3985625. Note: An enzyme was purified from seeds of castor bean after being infected withe Rhizopus stolonifera. The protein was purified by a combination of ion exchange and dye ligand chromatography and characterized by SDS-PAGE and antibody reactions. Healthy castor beans showed no detectable casbene synthase but upon infection the enzyme increased sevral folds.

Genes (1): cs

This is the pathway casbene biosynthesis

Identifier: PWY-6304
Pathway class: Diterpenoid Biosynthesis
References: PMID 8078910, 8954576, 16662367, 3985625, 16661728, 16660566

Summary:
casbene is a diterpene hydrocarbon that is synthesized in castor Ricinus communis plants, within the young seeds [PMID 8954576]. It has been observed that casbene is biosynthesized as a response to fungal infection, particularly Rhizopus stolonifer. This fungus breaks down the plant cell wall and the fragments of oligogalactouronide are recognized as signal molecules [PMID 16662367]. Which in turn activates the synthesis of casbene [PMID 8078910]. Very little is known about the biosynthesis of phytoalexins or stress metobolites such as the antifungal molecule casbene. The enzyme catalyzing the formation of casbene is produced at higher levels when the plant is infected with the fungus, as a consequence of the production of fungal extracellular polygalactouronase enzyme [PMID 3985625]. This enzyme degrades the plant cell wall and its products acts as the elicitor of the enzyme casbene synthetase [PMID 16661728], [PMID 16660566].
